IMP biosynthesis via salvage pathway in Streptococcus pyogenes serotype M3 (strain SSI-1)

Class: Purine metabolism

Sub-pathway: IMP from hypoxanthine
Step 1 of 1: Hypoxanthine-guanine phosphoribosyltransferase, gene hpt (SPs0012), UniProt P0DD41, EC 2.4.2.8
  hypoxanthine + 5-phospho-alpha-D-ribose 1-diphosphate => IMP + diphosphate [RHEA:17973]
  guanine + 5-phospho-alpha-D-ribose 1-diphosphate => GMP + diphosphate [RHEA:25424]
  Cofactors: Mg(2+)
  Location: Cytoplasm
  Evidence for the pathway: by similarity
